Category: class t2 taste 2 sensory
Organism: Homo sapiens
Source: GPCRdb, functional category of intercellular communication
Parent category: receptor

Members (25):
- TAS2R1, TAS2R10, TAS2R13, TAS2R14, TAS2R16, TAS2R19, TAS2R20, TAS2R3, TAS2R30, TAS2R31, TAS2R38, TAS2R39, TAS2R4, TAS2R40, TAS2R41, TAS2R42, TAS2R43, TAS2R45, TAS2R46, TAS2R5, TAS2R50, TAS2R60, TAS2R7, TAS2R8, TAS2R9